Curated model of A. baumannii ATCC 19606 (BioModels MODEL2406250008): GLUC transport
Organism: Acinetobacter baumannii ATCC 19606 = CIP 70.34 = JCM 6841
2 reactions and 4 genes.

- External D-Glucarate [extracellular] → D-Glucarate [cytoplasm]. D-Glucarate permease, encoded by PROKKA_02448.
- External D-Glucarate [extracellular] + External Sodium cation [extracellular] → D-Glucarate [cytoplasm] + Sodium cation [cytoplasm]. D-Glucarate:sodium symporter, encoded by PROKKA_02098 or PROKKA_01553 or PROKKA_03120.